Zglp1 (MGI:MGI:3696042)
Organism: Mus musculus
Type: Gene Ontology causal activity model

Annotated activities:
- Zglp1 acts causally upstream of or within spermatogenesis [PMID 16982049]
- Zglp1 acts causally upstream of or within negative regulation of transcription by RNA polymerase II [PMID 16982049]
- Zglp1 acts causally upstream of or within oocyte development [PMID 16982049]
Other statements:
- Zglp1 (located in nucleus) [PMID 16982049]